Candidate Homo sapiens genes, from OCR of the figure and alias matching: SMAD3, RHOA, SRC, SMAD2, SMAD4, ROCK1, HDAC1, VHL, TF, MMP9, MMP2
Candidate Mus musculus genes, from OCR of the figure and alias matching: Smad3, Rhoa, Src, Smad2, pc, pk, Smad4, Rock1, Hdac1, Vhl, Hif1a, Mmp9, Mmp2

Caption: Signaling Pathways Converge on Profilin. (A) Upon stimulation by an activating ligand the TGFβ signaling pathway activates Smads which stimulate the epithelial to mesenchymal transition (EMT). Profilin-2 has an inhibitory effect on this pathway by preventing HDAC1 signals to the nucleus. TF, transcription factor. (B) Upon activation by diverse receptor tyrosine kinases the P13K/TOR/AKT pathway ultimately stimulates cell proliferation, invasion, and migration. Phosphorylation of Profilin-1 (S137) loses the ability to bind actin monomers and becomes translocated to the nucleus and inhibits cell death pathways. (C) Activation of the VEGFR pathway leads to the phosphorylation of Profilin-1 (Y129), stimulating angiogenesis. Phosphorylated Profilin-1 (Y129) enhances nucleotide exchange on actin monomers, ultimately increasing overall actin filament polymerization. Numbers present throughout the figure are references (purple box) for particular signaling steps.
Paper: Profilin choreographs actin and microtubules in cells and cancer. Morgan L. Pimm, et al. Int Rev Cell Mol Biol. ;355:155-204. PMC7461721, F5
Pathway figure: Signaling Pathways Converge on Profilin
